2-methylarachidonyl-2'-fluoroethylamide
Homo sapiens, Comparative Toxicogenomics Database, MeSH C443759

2-methylarachidonyl-2'-fluoroethylamide results in increased expression of mRNA:
- NUPR1 (PMID 19509271)

2-methylarachidonyl-2'-fluoroethylamide results in increased cleavage of protein:
- PARP1 (PMID 19509271)

Interactions in context:
- 2-methylarachidonyl-2'-fluoroethylamide results in decreased phosphorylation of and results in decreased activity of AKT1 protein (PMID 19509271)
